Regulon: UxuR regulon
Organism: Clostridiales bacterium 1_7_47_FAA
Source: RegPrecise 3
Regulator type: Transcription factor
Size: 5 genes in 4 operons
Method: comparative genomics reconstruction; positions are relative to the first gene's start codon
Biological process: Glucuronate utilization
Regulator family: LacI
Regulator locus tag: Cbac1_010100002147
Regulog: UxuR - Clostridia-3

Regulated operons:
- uxaB2. Sites: AAATGTAAACACTTACAATT at -156 (score 6.1); AAATGTAAGTACTTACAAAA at -56 (score 6.1). Genes: uxaB2 (Cbac1_010100028614): Altronate oxidoreductase (EC 1.1.1.58).
- uxaA. Sites: TTCTGTAAGCGCTTACAAGC at -166 (score 5.8); AATTGTAAGTACTTACAATA at -63 (score 6.2). Genes: uxaA (Cbac1_010100002142): Altronate hydrolase (EC 4.2.1.7).
- pfkA. Site: TTTTGTAAGCGCTTACAATT at -39 (score 6.4). Genes: pfkA (Cbac1_010100025807): 6-phosphofructokinase (EC 2.7.1.11).
- uxuR-uxaC. Sites: TATTGTAAGTACTTACAATT at -137 (score 6.2); GCTTGTAAGCGCTTACAGAA at -34 (score 5.8). Genes: uxuR (Cbac1_010100002147): Predicted transcription regulator for glucuronate utilization, LacI family; uxaC (Cbac1_010100002152): Uronate isomerase (EC 5.3.1.12).
